Targeting the DNA Damage Response and DNA Repair Pathways to Enhance Radiosensitivity in Colorectal Cancer
Targeting the DNA Damage Response and DNA Repair Pathways to Enhance Radiosensitivity in Colorectal Cancer. Siyao Deng, et al. Cancers (Basel). 2022 Oct;14(19):4874. PMC9561988, F2

Radiotherapy (RT) causes DNA damage, and DDR inhibitors selectively mediate G2 checkpoint inhibition, allowing cells with unrepaired DNA to prematurely enter into mitosis, ultimately leading to mitotic catastrophe. DNA damage induces the release of damage-associated molecular pattern (DAMP) molecules. For example, HMGB1 is released into the extracellular environment and then mediates potent pro-inflammatory effects by binding to its downstream receptors such as Toll-like receptors (TLR) and receptors for advanced glycation end products (RAGE) to stimulate efficient processing and cross-presentation of tumor antigens from dying cells. Naive T cells differentiate into tumor-specific CD8+ T cells in response to type I interferon (IFN), leading to activation of anti-tumor immune responses and increased immunogenic cell death. On the other hand, DDR inhibition and mitotic death contribute to the formation of micronuclei, which is detected by cyclic GMP-AMP synthase (cGAS) and stimulate production of type I IFN as well as other inflammatory cytokines via the STING pathway, thereby triggering anti-tumor immune responses by CD8+ T cells. For the nomenclature of early cell death, regulated cell death, immunogenic cell death and mitotic catastrophe, please see the review by Galluzzi et al. [].

Text mining of the figure suggests these Homo sapiens genes: WARS1, DDR1, DDR2, GNL2, IFNA1, TLR1, TLR2, TLR3, TLR4, TLR5, TLR6, TLR7, TLR8, TLR9, TLR10, AGER, MOK, CD8A, CD8B
